# hsa-miR-597-5p

Organism: Homo sapiens
Source: miRTarBase
Content: experimentally tested microRNA to target interactions; genes are those of the organism named

Weak evidence from CLASH, PMID 23622248 (1):
TSPAN18

Weak evidence from HITS-CLIP, PMID 19536157 (3):
CASP10 EPHA4 TMED7

Weak evidence from HITS-CLIP, PMID 21572407 (3):
- CCS (copper chaperone for superoxide dismutase)
- IGF1R (insulin like growth factor 1 receptor)
- C1RL (complement C1r subcomponent like)

Weak evidence from HITS-CLIP, PMID 23313552 (2):
- PPP1R10 (protein phosphatase 1 regulatory subunit 10)
- EPDR1 (ependymin related 1)

Weak evidence from HITS-CLIP, PMID 23824327 (6):
ADK, CREB3L2, EMCN, MYO1F, NMNAT2, PGPEP1

Weak evidence from HITS-CLIP, PMID 24906430 (1):
- HS6ST3 (heparan sulfate 6-O-sulfotransferase 3)

Weak evidence from HITS-CLIP, PMID 28735896 (1):
RTL8C

Weak evidence from PAR-CLIP, PMID 20371350 (1):
- RBM41 (RNA binding motif protein 41)

Weak evidence from PAR-CLIP, PMID 21572407 (2):
TPRG1L, PAG1

Weak evidence from PAR-CLIP, PMID 22012620 (4):
- ZNF76 (zinc finger protein 76)
- ERBB3 (erb-b2 receptor tyrosine kinase 3)
- NRL (neural retina leucine zipper)
- KIAA1210 (KIAA1210)

Weak evidence from PAR-CLIP, PMID 23446348 (2):
- AKAP12 (A-kinase anchoring protein 12)
- CDKL1 (cyclin dependent kinase like 1)

Weak evidence from PAR-CLIP, PMID 23592263 (15):
IL20RB, DGS2, WRN, APEX1, VWA1, RHOA, PTPRJ, HSPA5, JMY, TMEM120B, BTBD3, ANK1, COX15, MYBL1, APOL6

Weak evidence from PAR-CLIP, PMID 24398324 (1):
C6orf120

Weak evidence from PAR-CLIP, PMID 26701625 (4):
- P4HB (prolyl 4-hydroxylase subunit beta)
- NFIC (nuclear factor I C)
- ACACA (acetyl-CoA carboxylase alpha)
- RUSF1 (RUS family member 1)

Weak evidence from PAR-CLIP, PMID 27292025 (4):
DCAF12, DSEL, HMGN2, PRRC2C
